Organism: Escherichia coli K-12 MG1655
Source: EcoCyc 27.1

Reactions in order:
1. ATP [in] + sensor histidine kinase KdpD [membrane] => KdpD-N-phospho-L-histidine [membrane] + ADP [in] (EC 2.7.13.3; location: inner membrane (sensu Gram-negative Bacteria))
   no enzyme is linked to this step in the database
2. KdpD-N-phospho-L-histidine [membrane] + DNA-binding transcriptional activator KdpE [in] <=> DNA-binding transcriptional activator KdpE-phosphorylated [in] + sensor histidine kinase KdpD [membrane] (EC 2.7.99; location: inner membrane (sensu Gram-negative Bacteria))
   no enzyme is linked to this step in the database

Genes (2): kdpE, kdpD

The pathway described above is: KdpDE Two-Component Signal Transduction System, potassium-dependent

Identifier: PWY0-1495
Pathway class: Signal transduction pathways
Evidence: computational, experimental
References: PMID 33172971, 1532387, 1532388, 15522865

Summary:
Escherichia coli uses several systems to adjust the concentration of the dominant intracellular cation, K+. Under normal physiological conditions the constitutively expressed K+ transporters Trk and Kup are active but upon osmotic upshock or under K+ limiting conditions the high affinity K+ transporter KdpFABC is induced. Expression of kdpFABC is under control of the KdpDE two-component system (TCS) [PMID 1532387, 1532388].

KdpD is a membrane-bound sensor kinase which, upon activation, autophosphorylates and transfers a phosphoryl group to the cytoplasmic response regulator KdpE [PMID 8223625, 8798785, 9099740, 11016946]. Phosphorylated KdpE induces expression of the kdpFABC operon. KdpD also has phosphatase activity and is able to dephosphorylate phospho-KdpE in response to K+ levels [PMID 9099740].

The primary stimulus perceived by the KpdDE TCS has been the subject of many studies. Early work ([PMID 6787588, 9748442] and reviewed in [PMID 1449064]) suggested that the Kdp system was controlled by turgor pressure (the difference in osmotic pressure across the inner membrane) although this has been disputed [PMID 8331081, 18245296]. Other studies have focused on intracellular and extracellular K+ concentration, intracellular ionic strength and ATP levels as defining stimuli [PMID 11016946, 11371546, 10712703, 21372396, 23651428, 24586952, 27320909, 26350129]. 

The universal stress protein, UspC binds to KdpD and enhances the KdpD/KdpE phosphorylation cascade in vitro at K+ concentrations that would otherwise block phosphorylation. This may explain how the Kdp two component system can be activated under conditions of salt stress where K+ levels rise far above the normal range [PMID 19101563, 19589130]. 

Bi-directional cross-talk between KdpDE and the phosphate sensing PhoRB two component system under K+ and phosphate limitation couples K+ and phosphate ion homeostasis in E. coli [PMID 28097817]. 

Dephosphorylated PtsN directly activates the KpdDE phosphorelay resulting in increased expression of the high affinity K+ transporter. The physiological significance of this is not clear but it may serve to link potassium homeostasis with carbohydrate metabolism [PMID 19400808, 26159077, 28714556].

Reviews: [PMID 20146748, 14604015, 11931551, 7855422]
